Arsenic Trioxide (part 25 of 26)
Homo sapiens, Comparative Toxicogenomics Database, MeSH D000077237

- Arsenic Trioxide results in increased positive regulation of reactive oxygen species biosynthetic process, in Dendritic Cells (PMID 32642412)
- Arsenic Trioxide results in increased positive regulation of reactive oxygen species biosynthetic process, in Brain, Stem Cells, Bone Marrow, Epithelial Cells, Cell Line, Tumor (PMID 38266058)
- Arsenic Trioxide results in increased positive regulation of reactive oxygen species biosynthetic process, in A549 Cells (PMID 37230480)
- CpG ODN 2216 inhibits the reaction [Arsenic Trioxide results in increased positive regulation of reactive oxygen species biosynthetic process], in Dendritic Cells (PMID 32642412)
- [Cyclosporine co-treated with Arsenic Trioxide] results in increased positive regulation of reactive oxygen species biosynthetic process, in Cervix Uteri, Cell Line, Tumor (PMID 36100036)
- Deferoxamine inhibits the reaction [Arsenic Trioxide results in increased positive regulation of reactive oxygen species biosynthetic process], in Brain, Stem Cells, Bone Marrow, Epithelial Cells, Cell Line, Tumor (PMID 38266058)
- DFFB protein promotes the reaction [Arsenic Trioxide results in increased positive regulation of reactive oxygen species biosynthetic process], in Jurkat Cells (PMID 31401084)
- Genistein promotes the reaction [Arsenic Trioxide results in increased positive regulation of reactive oxygen species biosynthetic process], in Myeloid Progenitor Cells, Cell Line, Tumor (PMID 25144547)
- Humic Substances promotes the reaction [Arsenic Trioxide results in increased positive regulation of reactive oxygen species biosynthetic process], in Cervix Uteri, Epithelial Cells, Cell Line, Tumor (PMID 25728215)
- Resveratrol promotes the reaction [Arsenic Trioxide results in increased positive regulation of reactive oxygen species biosynthetic process], in Myeloid Progenitor Cells, Cell Line, Tumor (PMID 25144547)
- Arsenic Trioxide results in increased positive regulation of release of sequestered calcium ion into cytosol, in Cell Line, Tumor (PMID 22959511)
- 4,4'-Diisothiocyanostilbene-2,2'-Disulfonic Acid inhibits the reaction [[Arsenic Trioxide co-treated with Ascorbic Acid co-treated with Disulfiram] results in increased positive regulation of superoxide anion generation], in Pancreas, Cell Line, Tumor (PMID 24126434)
- Acetylcysteine inhibits the reaction [[Arsenic Trioxide co-treated with Ascorbic Acid co-treated with Disulfiram] results in increased positive regulation of superoxide anion generation], in Pancreas, Cell Line, Tumor (PMID 24126434)
- Arsenic Trioxide analog results in increased positive regulation of superoxide anion generation, in Cell Line, Tumor (PMID 22753750)
- [Arsenic Trioxide co-treated with Ascorbic Acid co-treated with Disulfiram] results in increased positive regulation of superoxide anion generation, in Pancreas, Cell Line, Tumor (PMID 24126434)
- [Arsenic Trioxide co-treated with Ascorbic Acid] results in increased positive regulation of superoxide anion generation, in Pancreas, Cell Line, Tumor (PMID 24126434)
- [Arsenic Trioxide co-treated with Disulfiram] results in increased positive regulation of superoxide anion generation, in Pancreas, Cell Line, Tumor (PMID 24126434)
- Dextran Sulfate inhibits the reaction [[Arsenic Trioxide co-treated with Ascorbic Acid co-treated with Disulfiram] results in increased positive regulation of superoxide anion generation], in Pancreas, Cell Line, Tumor (PMID 24126434)
- Disulfiram promotes the reaction [[Arsenic Trioxide co-treated with Ascorbic Acid] results in increased positive regulation of superoxide anion generation], in Pancreas, Cell Line, Tumor (PMID 24126434)
- Mn(III) 5,10,15,20-tetrakis(N-methylpyridinium-2-yl)porphyrin inhibits the reaction [[Arsenic Trioxide co-treated with Ascorbic Acid co-treated with Disulfiram] results in increased positive regulation of superoxide anion generation], in Pancreas, Cell Line, Tumor (PMID 24126434)
- Potassium Cyanide inhibits the reaction [[Arsenic Trioxide co-treated with Ascorbic Acid co-treated with Disulfiram] results in increased positive regulation of superoxide anion generation], in Pancreas, Cell Line, Tumor (PMID 24126434)
- VDAC1 protein promotes the reaction [[Arsenic Trioxide co-treated with Ascorbic Acid co-treated with Disulfiram] results in increased positive regulation of superoxide anion generation], in Pancreas, Cell Line, Tumor (PMID 24126434)
- allicin inhibits the reaction [Arsenic Trioxide results in decreased positive regulation of superoxide dismutase activity], in Liver (PMID 27561292)
- Arsenic Trioxide promotes the reaction [Genistein results in decreased positive regulation of superoxide dismutase activity], in Myeloid Progenitor Cells, Cell Line, Tumor (PMID 25144547)
- Arsenic Trioxide promotes the reaction [Resveratrol results in decreased positive regulation of superoxide dismutase activity], in Myeloid Progenitor Cells, Cell Line, Tumor (PMID 25144547)
- Arsenic Trioxide results in decreased positive regulation of superoxide dismutase activity, in Liver (PMID 27561292)
- Arsenic Trioxide results in decreased positive regulation of superoxide dismutase activity, in Myeloid Progenitor Cells, Cell Line, Tumor (PMID 25144547)
- Arsenic Trioxide results in decreased positive regulation of superoxide dismutase activity, in Lung, Cell Line, Tumor (PMID 24004876)
- Genistein promotes the reaction [Arsenic Trioxide results in decreased positive regulation of superoxide dismutase activity], in Myeloid Progenitor Cells, Cell Line, Tumor (PMID 25144547)
- Resveratrol promotes the reaction [Arsenic Trioxide results in decreased positive regulation of superoxide dismutase activity], in Myeloid Progenitor Cells, Cell Line, Tumor (PMID 25144547)
- [Arsenic Trioxide co-treated with BIBR 1532] results in decreased positive regulation of telomere maintenance, in Myeloid Progenitor Cells, Cell Line, Tumor, Telomere (PMID 23293885)
- Arsenic Trioxide results in decreased positive regulation of thrombin-activated receptor signaling pathway, in Blood Platelets (PMID 24466103)
- Arsenic Trioxide promotes the reaction [AICA ribonucleotide results in increased positive regulation of TOR signaling], in Cell Line, Tumor (PMID 23469683)
- Arsenic Trioxide results in increased positive regulation of TOR signaling, in Cell Line, Tumor (PMID 23469683)
- Arsenic Trioxide results in increased positive regulation of transcription by RNA polymerase II, in Cell Line, Tumor (PMID 23255470, 23271742)
- 2-(2-amino-3-methoxyphenyl)-4H-1-benzopyran-4-one inhibits the reaction [Arsenic Trioxide results in increased positive regulation of transcription from RNA polymerase II promoter involved in cellular response to chemical stimulus], in Bronchioles, Epithelial Cells, Cell Line (PMID 24934751)
- Arsenic Trioxide results in increased positive regulation of transcription from RNA polymerase II promoter involved in cellular response to chemical stimulus, in Bronchioles, Epithelial Cells, Cell Line (PMID 24934751)
- ATF2 protein promotes the reaction [Arsenic Trioxide results in increased positive regulation of transcription from RNA polymerase II promoter involved in cellular response to chemical stimulus], in Bronchioles, Epithelial Cells, Cell Line (PMID 24934751)
- JUN protein promotes the reaction [Arsenic Trioxide results in increased positive regulation of transcription from RNA polymerase II promoter involved in cellular response to chemical stimulus], in Bronchioles, Epithelial Cells, Cell Line (PMID 24934751)
- [Arsenic Trioxide results in increased expression of MIR491 mRNA] which results in decreased positive regulation of transforming growth factor beta receptor signaling pathway, in Liver, Cell Line, Tumor (PMID 25196641)
- Arsenic Trioxide results in increased positive regulation of wound healing, in Skin (PMID 23253724)
- Arsenic Trioxide results in increased positive regulation of wound healing, in Breast, Epithelial Cells, Cell Line (PMID 38746032)
- [Arsenic Trioxide results in increased abundance of Reactive Oxygen Species] which results in increased programmed cell death in response to reactive oxygen species, in Cell Line, Tumor (PMID 21327864)
- cobaltiprotoporphyrin inhibits the reaction [[Arsenic Trioxide results in increased abundance of Reactive Oxygen Species] which results in increased programmed cell death in response to reactive oxygen species], in Cell Line, Tumor (PMID 21327864)
- zinc protoporphyrin promotes the reaction [[Arsenic Trioxide results in increased abundance of Reactive Oxygen Species] which results in increased programmed cell death in response to reactive oxygen species], in Cell Line, Tumor (PMID 21327864)
- Arsenic Trioxide results in increased proteasomal protein catabolic process, in Cell Line, Tumor (PMID 23673342)
- Arsenic Trioxide results in increased protein catabolic process, in Cells, Cultured (PMID 23430110)
- Arsenic Trioxide results in increased protein catabolic process, in Cell Line, Tumor (PMID 21613260)
- 3-(4-methylphenylsulfonyl)-2-propenenitrile inhibits the reaction [[Arsenic Trioxide results in increased protein import into nucleus] which results in increased import of BCL2 protein], in Lung, Epithelial Cells, Cell Line, Transformed (PMID 34303041)
- Acetylcysteine inhibits the reaction [[Arsenic Trioxide results in increased protein import into nucleus] which results in increased import of BCL2 protein], in Lung, Epithelial Cells, Cell Line, Transformed (PMID 34303041)
- Arsenic Trioxide affects protein import into nucleus, in HeLa Cells (PMID 22496356)
- [Arsenic Trioxide affects protein import into nucleus] which results in increased import of HSF1 protein, in HeLa Cells (PMID 22496356)
- Arsenic Trioxide results in increased protein import into nucleus, in Human Umbilical Vein Endothelial Cells (PMID 31421153)
- Arsenic Trioxide results in increased protein import into nucleus, in Lung, Epithelial Cells, Cell Line, Transformed (PMID 34303041)
- [Arsenic Trioxide results in increased protein import into nucleus] which results in increased import of BCL2 protein, in Lung, Epithelial Cells, Cell Line, Transformed (PMID 34303041)
- [Arsenic Trioxide results in increased protein import into nucleus] which results in increased import of RELA protein, in Lung, Epithelial Cells, Cell Line, Transformed (PMID 34303041)
- [Arsenic Trioxide results in increased protein import into nucleus] which results in increased transport of FOXO3 protein, in Human Umbilical Vein Endothelial Cells (PMID 31421153)
- SB 203580 inhibits the reaction [[Arsenic Trioxide results in increased protein import into nucleus] which results in increased import of BCL2 protein], in Lung, Epithelial Cells, Cell Line, Transformed (PMID 34303041)
- Arsenic Trioxide results in increased protein lipidation, in THP-1 Cells (PMID 33462182)
- 3-(2,4-dichloro-5-methoxyphenyl)-2-sulfanyl-4(3H)-quinazolinone inhibits the reaction [Arsenic Trioxide results in increased protein lipidation involved in autophagosome assembly], in Hep G2 Cells (PMID 27318970)
- Arsenic Trioxide results in increased protein lipidation involved in autophagosome assembly, in Hep G2 Cells (PMID 27318970)
- Arsenic Trioxide results in increased protein lipidation involved in autophagosome assembly, in Myeloid Progenitor Cells, Cell Line, Tumor (PMID 33070465)
- Cyclosporine inhibits the reaction [Arsenic Trioxide results in increased protein lipidation involved in autophagosome assembly], in Hep G2 Cells (PMID 27318970)
- Arsenic Trioxide results in increased protein localization to nuclear body, in HeLa Cells (PMID 20943951)
- [Arsenic Trioxide results in increased protein localization to nuclear body] which affects the localization of and results in increased degradation of PML protein, in HeLa Cells (PMID 20943951)
- [Arsenic Trioxide results in increased protein localization to nuclear body] which affects the localization of RNF4 protein, in HeLa Cells (PMID 20943951)
- Acetylcysteine inhibits the reaction [Arsenic Trioxide results in decreased protein tyrosine phosphatase activity], in Prostate, Cell Line, Tumor (PMID 32337366)
- Acetylcysteine inhibits the reaction [Arsenic Trioxide results in decreased protein tyrosine phosphatase activity], in PC-3 Cells (PMID 32337366)
- Arsenic Trioxide promotes the reaction [Pamidronate results in decreased protein tyrosine phosphatase activity], in Prostate, Cell Line, Tumor (PMID 32337366)
- Arsenic Trioxide promotes the reaction [Pamidronate results in decreased protein tyrosine phosphatase activity], in PC-3 Cells (PMID 32337366)
- Arsenic Trioxide results in decreased protein tyrosine phosphatase activity, in Prostate, Cell Line, Tumor (PMID 32337366)
- Arsenic Trioxide results in decreased protein tyrosine phosphatase activity, in PC-3 Cells (PMID 32337366)
- Pamidronate promotes the reaction [Arsenic Trioxide results in decreased protein tyrosine phosphatase activity], in Prostate, Cell Line, Tumor (PMID 32337366)
- Pamidronate promotes the reaction [Arsenic Trioxide results in decreased protein tyrosine phosphatase activity], in PC-3 Cells (PMID 32337366)
- Arsenic Trioxide results in decreased P-type calcium transporter activity, in Cell Line (PMID 29751151)
- Docosahexaenoic Acids inhibits the reaction [Arsenic Trioxide results in decreased P-type calcium transporter activity], in Cell Line (PMID 29751151)
- Arsenic Trioxide results in decreased P-type sodium:potassium-exchanging transporter activity, in Cell Line (PMID 29751151)
- Docosahexaenoic Acids inhibits the reaction [Arsenic Trioxide results in decreased P-type sodium:potassium-exchanging transporter activity], in Cell Line (PMID 29751151)
- 3-methyladenine inhibits the reaction [[Arsenic Trioxide co-treated with lipopolysaccharide, Escherichia coli O111 B4] results in increased pyroptosis], in Hep G2 Cells (PMID 30237538)
- [Arsenic Trioxide co-treated with lipopolysaccharide, Escherichia coli O111 B4] results in increased pyroptosis, in Hep G2 Cells (PMID 30237538)
- CA 074 methyl ester inhibits the reaction [[Arsenic Trioxide co-treated with lipopolysaccharide, Escherichia coli O111 B4] results in increased pyroptosis], in Hep G2 Cells (PMID 30237538)
- N-(1,2,3,5,6,7-hexahydro-S-indacen-4-ylcarbamoyl)-4-(2-hydroxy-2-propanyl)-2-furansulfonamide inhibits the reaction [[Arsenic Trioxide co-treated with lipopolysaccharide, Escherichia coli O111 B4] results in increased pyroptosis], in Hep G2 Cells (PMID 30237538)
- Taurine inhibits the reaction [[Arsenic Trioxide co-treated with lipopolysaccharide, Escherichia coli O111 B4] results in increased pyroptosis], in Hep G2 Cells (PMID 30237538)
- Arsenic Trioxide affects pyruvate metabolic process, in Bone and Bones, Cell Line, Tumor (PMID 38160894)
- [Arsenic Trioxide affects pyruvate metabolic process] which results in decreased abundance of Pyruvic Acid, in Bone and Bones, Cell Line, Tumor (PMID 38160894)
- Arsenic Trioxide promotes the reaction [[Ascorbic Acid affects pyruvate metabolic process] which results in decreased abundance of Pyruvic Acid], in Bone and Bones, Cell Line, Tumor (PMID 38160894)
- [Arsenic Trioxide results in increased susceptibility to Ascorbic Acid] which affects pyruvate metabolic process, in Bone and Bones, Cell Line, Tumor (PMID 38160894)
- [[Arsenic Trioxide results in increased susceptibility to Ascorbic Acid] which affects pyruvate metabolic process] which results in decreased abundance of Pyruvic Acid, in Bone and Bones, Cell Line, Tumor (PMID 38160894)
- Ascorbic Acid promotes the reaction [[Arsenic Trioxide affects pyruvate metabolic process] which results in decreased abundance of Pyruvic Acid], in Bone and Bones, Cell Line, Tumor (PMID 38160894)
- [Ascorbic Acid results in increased susceptibility to Arsenic Trioxide] which affects pyruvate metabolic process, in Bone and Bones, Cell Line, Tumor (PMID 38160894)
- [[Ascorbic Acid results in increased susceptibility to Arsenic Trioxide] which affects pyruvate metabolic process] which results in decreased abundance of Pyruvic Acid, in Bone and Bones, Cell Line, Tumor (PMID 38160894)
- 9-phenanthrol inhibits the reaction [Arsenic Trioxide results in increased reactive oxygen species biosynthetic process], in Human Umbilical Vein Endothelial Cells, Intracellular Space (PMID 31054354)
- Acetylcysteine inhibits the reaction [Arsenic Trioxide results in increased reactive oxygen species biosynthetic process], in Hep G2 Cells (PMID 25972196)
- Acetylcysteine inhibits the reaction [Arsenic Trioxide results in increased reactive oxygen species biosynthetic process], in Bone and Bones, Cell Line, Tumor (PMID 29307831)
- Acetylcysteine inhibits the reaction [Arsenic Trioxide results in increased reactive oxygen species biosynthetic process], in Brain, Tumor Cells, Cultured (PMID 29662624)
- Arsenic Trioxide inhibits the reaction [TGFB1 protein results in increased reactive oxygen species biosynthetic process], in Foreskin, Fibroblasts, Cells, Cultured (PMID 30317545)
- Arsenic Trioxide results in increased reactive oxygen species biosynthetic process, in Neuroglia, Cell Line, Tumor (PMID 25256833)
- Arsenic Trioxide results in increased reactive oxygen species biosynthetic process, in Keratinocytes, Cell Line (PMID 24801890)
- Arsenic Trioxide results in increased reactive oxygen species biosynthetic process, in Hep G2 Cells (PMID 25972196)
- Arsenic Trioxide results in increased reactive oxygen species biosynthetic process, in Bone Marrow, Cell Line, Tumor (PMID 30316766)
- Arsenic Trioxide results in increased reactive oxygen species biosynthetic process, in A549 Cells (PMID 29274627)
- Arsenic Trioxide results in increased reactive oxygen species biosynthetic process, in MCF-7 Cells (PMID 29467594)
- Arsenic Trioxide results in increased reactive oxygen species biosynthetic process, in Bone and Bones, Cell Line, Tumor (PMID 29307831)
- Arsenic Trioxide results in increased reactive oxygen species biosynthetic process, in Brain, Cell Line, Tumor (PMID 29274334)
- Arsenic Trioxide results in increased reactive oxygen species biosynthetic process, in Cell Line (PMID 29751151)
- Arsenic Trioxide results in increased reactive oxygen species biosynthetic process, in Brain, Tumor Cells, Cultured (PMID 29662624)
- Arsenic Trioxide results in increased reactive oxygen species biosynthetic process, in Bronchi, Cell Line (PMID 28803342)
- Arsenic Trioxide results in increased reactive oxygen species biosynthetic process, in Human Umbilical Vein Endothelial Cells, Intracellular Space (PMID 31054354)
- Docosahexaenoic Acids inhibits the reaction [Arsenic Trioxide results in increased reactive oxygen species biosynthetic process], in Cell Line (PMID 29751151)
- Erlotinib Hydrochloride promotes the reaction [Arsenic Trioxide results in increased reactive oxygen species biosynthetic process], in Brain, Cell Line, Tumor (PMID 29274334)
- Grape Seed Proanthocyanidins inhibits the reaction [Arsenic Trioxide results in increased reactive oxygen species biosynthetic process], in Bronchi, Cell Line (PMID 28803342)
- [monomethylarsonous acid co-treated with dimethylarsinous acid co-treated with Arsenic Trioxide] results in increased reactive oxygen species biosynthetic process, in Blood, Cell Line, Tumor (PMID 29774349)
- Novobiocin promotes the reaction [Arsenic Trioxide results in increased reactive oxygen species biosynthetic process], in A549 Cells (PMID 29274627)
- NVP-BKM120 promotes the reaction [Arsenic Trioxide results in increased reactive oxygen species biosynthetic process], in Bone Marrow, Cell Line, Tumor (PMID 30316766)
- [PML mutant form results in increased susceptibility to Arsenic Trioxide] which results in increased reactive oxygen species biosynthetic process, in Liver, Cell Line, Tumor (PMID 26118777)
- prolinedithiocarbamate promotes the reaction [Arsenic Trioxide results in increased reactive oxygen species biosynthetic process], in A549 Cells (PMID 29274627)
- [ruxolitinib co-treated with Arsenic Trioxide] results in increased reactive oxygen species biosynthetic process, in U937 Cells (PMID 30012499)
- [ruxolitinib co-treated with Arsenic Trioxide] results in increased reactive oxygen species biosynthetic process, in Bone Marrow, Cell Line, Tumor (PMID 30012499)
- tempol inhibits the reaction [Arsenic Trioxide results in increased reactive oxygen species biosynthetic process], in Human Umbilical Vein Endothelial Cells, Intracellular Space (PMID 31054354)
- TNF protein inhibits the reaction [Arsenic Trioxide results in increased reactive oxygen species biosynthetic process], in A549 Cells (PMID 29274627)
- TRPM4 protein affects the reaction [Arsenic Trioxide results in increased reactive oxygen species biosynthetic process], in Human Umbilical Vein Endothelial Cells, Intracellular Space (PMID 31054354)
- [Vitamin K 2 co-treated with Arsenic Trioxide] results in increased reactive oxygen species biosynthetic process, in HL-60 Cells (PMID 24273890)
- Acetylcysteine inhibits the reaction [[Arsenic Trioxide affects reactive oxygen species metabolic process] which results in increased abundance of Reactive Oxygen Species], in Bronchi, Epithelial Cells, Cell Line (PMID 32683294)
- Acetylcysteine inhibits the reaction [[Arsenic Trioxide results in increased reactive oxygen species metabolic process] which results in increased abundance of Reactive Oxygen Species], in Pancreas, Cell Line, Tumor (PMID 36400307)
- Acetylcysteine inhibits the reaction [[[Tretinoin co-treated with Arsenic Trioxide] results in increased reactive oxygen species metabolic process] which results in increased abundance of Reactive Oxygen Species], in Blood, Cell Line, Tumor (PMID 37446117)
- Arsenic Trioxide affects reactive oxygen species metabolic process, in K562 Cells (PMID 32305283)
- Arsenic Trioxide affects reactive oxygen species metabolic process, in Bronchi, Epithelial Cells, Cell Line (PMID 32683294)
- Arsenic Trioxide affects reactive oxygen species metabolic process, in Prostate, Cell Line, Tumor, Intracellular Space (PMID 32337366)
- Arsenic Trioxide affects reactive oxygen species metabolic process, in PC-3 Cells, Intracellular Space (PMID 32337366)
- Arsenic Trioxide affects reactive oxygen species metabolic process, in Hep G2 Cells, Intracellular Space (PMID 31205918)
- Arsenic Trioxide affects reactive oxygen species metabolic process, in Blood, Cell Line, Tumor (PMID 37446117)
- [Arsenic Trioxide affects reactive oxygen species metabolic process] which results in increased abundance of Reactive Oxygen Species, in K562 Cells (PMID 32305283)
- [Arsenic Trioxide affects reactive oxygen species metabolic process] which results in increased abundance of Reactive Oxygen Species, in Bronchi, Epithelial Cells, Cell Line (PMID 32683294)
- [Arsenic Trioxide affects reactive oxygen species metabolic process] which results in increased abundance of Reactive Oxygen Species, in Prostate, Cell Line, Tumor, Intracellular Space (PMID 32337366)
- [Arsenic Trioxide affects reactive oxygen species metabolic process] which results in increased abundance of Reactive Oxygen Species, in PC-3 Cells, Intracellular Space (PMID 32337366)
- [Arsenic Trioxide affects reactive oxygen species metabolic process] which results in increased abundance of Reactive Oxygen Species, in Hep G2 Cells, Intracellular Space (PMID 31205918)
- [Arsenic Trioxide affects reactive oxygen species metabolic process] which results in increased abundance of Reactive Oxygen Species, in Blood, Cell Line, Tumor (PMID 37446117)
- [Arsenic Trioxide co-treated with Cisplatin] affects reactive oxygen species metabolic process, in Liver, Cell Line, Tumor (PMID 33634982)
- [[Arsenic Trioxide co-treated with Cisplatin] affects reactive oxygen species metabolic process] which results in increased abundance of Reactive Oxygen Species, in Liver, Cell Line, Tumor (PMID 33634982)
- [Arsenic Trioxide co-treated with Fluorouracil] affects reactive oxygen species metabolic process, in Liver, Cell Line, Tumor (PMID 33634982)
- [[Arsenic Trioxide co-treated with Fluorouracil] affects reactive oxygen species metabolic process] which results in increased abundance of Reactive Oxygen Species, in Liver, Cell Line, Tumor (PMID 33634982)
- Arsenic Trioxide promotes the reaction [[[TVB-3664 co-treated with trametinib] results in increased reactive oxygen species metabolic process] which results in increased abundance of Reactive Oxygen Species], in Melanocytes, Cell Line, Tumor (PMID 37072838)
- Arsenic Trioxide promotes the reaction [[[TVB-3664 co-treated with trametinib] results in increased reactive oxygen species metabolic process] which results in increased abundance of Superoxides], in Melanocytes, Cell Line, Tumor, Mitochondria (PMID 37072838)
- Arsenic Trioxide results in increased reactive oxygen species metabolic process, in Hepatocytes, Cell Line, Tumor (PMID 18022205)
- Arsenic Trioxide results in increased reactive oxygen species metabolic process, in Bone Marrow, Myeloid Cells, Cell Line, Tumor (PMID 12750708)
- Arsenic Trioxide results in increased reactive oxygen species metabolic process, in Pancreas, Cell Line, Tumor (PMID 36400307)
- [Arsenic Trioxide results in increased reactive oxygen species metabolic process] which results in increased abundance of Reactive Oxygen Species, in Pancreas, Cell Line, Tumor (PMID 36400307)
- Buthionine Sulfoximine promotes the reaction [Arsenic Trioxide results in increased reactive oxygen species metabolic process], in Bone Marrow, Myeloid Cells, Cell Line, Tumor (PMID 12750708)
- Dithiothreitol inhibits the reaction [Arsenic Trioxide results in increased reactive oxygen species metabolic process], in Hepatocytes, Cell Line, Tumor (PMID 18022205)
- MARVELD1 protein inhibits the reaction [[Arsenic Trioxide affects reactive oxygen species metabolic process] which results in increased abundance of Reactive Oxygen Species], in Hep G2 Cells, Intracellular Space (PMID 31205918)
- [MARVELD1 protein results in decreased susceptibility to Arsenic Trioxide] which affects reactive oxygen species metabolic process, in Hep G2 Cells, Intracellular Space (PMID 31205918)
- [[MARVELD1 protein results in decreased susceptibility to Arsenic Trioxide] which affects reactive oxygen species metabolic process] which results in decreased abundance of Reactive Oxygen Species, in Hep G2 Cells, Intracellular Space (PMID 31205918)
- [Pamidronate co-treated with Arsenic Trioxide] affects reactive oxygen species metabolic process, in Prostate, Cell Line, Tumor, Intracellular Space (PMID 32337366)
- [Pamidronate co-treated with Arsenic Trioxide] affects reactive oxygen species metabolic process, in PC-3 Cells, Intracellular Space (PMID 32337366)
- [[Pamidronate co-treated with Arsenic Trioxide] affects reactive oxygen species metabolic process] which results in increased abundance of Reactive Oxygen Species, in Prostate, Cell Line, Tumor, Intracellular Space (PMID 32337366)
- [[Pamidronate co-treated with Arsenic Trioxide] affects reactive oxygen species metabolic process] which results in increased abundance of Reactive Oxygen Species, in PC-3 Cells, Intracellular Space (PMID 32337366)
- TGM2 protein affects the reaction [[Arsenic Trioxide affects reactive oxygen species metabolic process] which results in increased abundance of Reactive Oxygen Species], in Blood, Cell Line, Tumor (PMID 37446117)
- TGM2 protein affects the reaction [Tretinoin inhibits the reaction [[Arsenic Trioxide affects reactive oxygen species metabolic process] which results in increased abundance of Reactive Oxygen Species]], in Blood, Cell Line, Tumor (PMID 37446117)
- [Tretinoin co-treated with Arsenic Trioxide] results in increased reactive oxygen species metabolic process, in Blood, Cell Line, Tumor (PMID 37446117)
- [[Tretinoin co-treated with Arsenic Trioxide] results in increased reactive oxygen species metabolic process] which results in increased abundance of Reactive Oxygen Species, in Blood, Cell Line, Tumor (PMID 37446117)
- Tretinoin inhibits the reaction [[Arsenic Trioxide affects reactive oxygen species metabolic process] which results in increased abundance of Reactive Oxygen Species], in Blood, Cell Line, Tumor (PMID 37446117)
- Acetylcysteine inhibits the reaction [[Arsenic Trioxide co-treated with Ascorbic Acid co-treated with Disulfiram] results in increased regulation of ATP metabolic process], in Pancreas, Cell Line, Tumor (PMID 24126434)
- Acetylcysteine inhibits the reaction [[[Arsenic Trioxide co-treated with Ascorbic Acid co-treated with Disulfiram] results in increased regulation of ATP metabolic process] which results in decreased abundance of Adenosine Triphosphate], in Pancreas, Cell Line, Tumor (PMID 24126434)
- [Arsenic Trioxide co-treated with Ascorbic Acid co-treated with Disulfiram] results in increased regulation of ATP metabolic process, in Pancreas, Cell Line, Tumor (PMID 24126434)
- [[Arsenic Trioxide co-treated with Ascorbic Acid co-treated with Disulfiram] results in increased regulation of ATP metabolic process] which results in decreased abundance of Adenosine Triphosphate, in Pancreas, Cell Line, Tumor (PMID 24126434)
- Arsenic Trioxide results in increased regulation of cell cycle, in Cell Line, Tumor (PMID 22730174)
- Arsenic Trioxide results in increased regulation of cell cycle, in Jurkat Cells (PMID 21176356)
- Arsenic Trioxide affects regulation of cell morphogenesis, in Induced Pluripotent Stem Cells (PMID 25054231)
- Arsenic Trioxide affects regulation of cytosolic calcium ion concentration, in Umbilicus, Mesoderm, Stem Cells (PMID 25258189)
